EC 3.6.4.5: minus-end-directed kinesin ATPase (BRENDA)
Reaction: ATP + H2O = ADP + phosphate
Class: Hydrolases > Acting on acid anhydrides > Acting on acid anhydrides to facilitate cellular and subcellular movement
Synonyms: AgKar3, ATK1, C-terminal kinesin, C-terminal motor kinesin, CHO1/MKLP1, CHO2, claret motor protein, GhKCH1, HSET, Kar3, KAR3-encoded kinesin, Kar3-like kinesin, Kar3Vik1, KIFC3, KIFC5A, kinesin, kinesin Kar3Cik1 ATPase, kinesin-14, kinesin-14 Ncd, KLP-15, Klp2, klpA, MC1, MC6, microtubule minus-end-directed kinesin-14, minnus-end nonclaret disjunctional kinesin, minus end-directed kinesin-like motor protein, minus-end kinesin depolymerase Kar3, minus-end nonclaret disjunctional kinesin, MT minus-end-directed non claret disjunctional, ncd, non-claret disjunctional, Pkl1, XCTK2